EC 1.14.13.197: dihydromonacolin L hydroxylase (BRENDA)
Class: Oxidoreductases > Acting on paired donors, with incorporation or reduction of molecular oxygen > With NADH or NADPH as one donor, and incorporation of one atom of oxygen into the other donor
transferred to EC 1.14.14.124